# 13-Deoxytedanolide
KEGG compound C16861

[Properties]
Formula: C32H50O10
Exact mass: 594.3404
Mol weight: 594.7334

[Cross-references]
CAS: 134455-11-1
PubChem: 96023382
PDB-CCD: 13T[PDBj]
NIKKAJI: J416.774K
